A KEGG ortholog group

## Pathways
* Toxoplasmosis (map05145)

Name of this ortholog: dense granule protein 7
KEGG ortholog K14147
Symbol: GRA7
